Pathway figure: The regulation of neurexin post-translational modifications by FAM19A1-A4
Paper: Deorphanizing FAM19A proteins as pan-neurexin ligands with an unusual biosynthetic binding mechanism. Anna J. Khalaj, et al. J Cell Biol. 2020 Sep 7;219(9):e202004164. PMC7480106, F10
Possible Homo sapiens genes, matched automatically to the figure's text: SLC38A3

Caption: A model of the regulation of neurexin post-translational modifications by FAM19A1-A4. The schematic depicts a presynaptic terminal containing Nrxn1β as an exemplary neurexin isoform that was exported to the cell surface either in the absence (left) or presence (right) of FAM19A1-A4. Binding of FAM19A1-A4 early in the secretory pathway down-regulates subsequent modifications by O-glycans or heparan sulfate. β, β-Nrxn-specific sequence; LNS, sixth LNS domain that is the only LNS-domain of β-neurexins; SV, synaptic vesicles.
